MNXR204562: reaction in the MetaNetX namespace

Reaction: 2,2-Difluorodeoxyuridine [side 1] = 2,2-Difluorodeoxyuridine [side 2]
Mass and charge balanced. Transport between compartments.
Compounds:
- 2,2-Difluorodeoxyuridine (MNXM1560587; vmhM:dfduri), C9H10F2N2O5, charge 0, SMILES O=C1N=C(O)C=CN1[C@@H]1O[C@H](CO)C(O)C1(F)F

The same reaction in each source database:
- VMH DFDURIte: 2,2-Difluorodeoxyuridine [cytosol] => 2,2-Difluorodeoxyuridine [extracellular]
- VMH DFDURItepp: 2,2-Difluorodeoxyuridine [cytosol] => 2,2-Difluorodeoxyuridine [periplasm]
- VMH DFDURItex: 2,2-Difluorodeoxyuridine [extracellular] => 2,2-Difluorodeoxyuridine [periplasm]
